alpha-isomethylionone
Homo sapiens, Comparative Toxicogenomics Database, MeSH C494862

Interactions in context:
- alpha-isomethylionone inhibits the reaction [[6-fluorotestosterone co-treated with Norgestrel] binds to and results in increased activity of AR protein] (PMID 33049310)
- alpha-isomethylionone binds to and results in increased activity of ESR1 protein (PMID 33049310)
- alpha-isomethylionone binds to and results in increased activity of ESR2 protein (PMID 33049310)
- alpha-isomethylionone binds to and results in increased activity of NR1I2 protein (PMID 33049310)
- alpha-isomethylionone binds to and results in increased activity of PPARG protein (PMID 33049310)
- alpha-isomethylionone binds to and results in increased activity of THRA protein (PMID 33049310)
